Ortholog: anoctamin-9
KEGG ortholog K19503
Symbol: ANO9, TMEM16J

Pathways
* Efferocytosis (map04148)

Functional classification
* KEGG Orthology (KO) > Brite Hierarchies > Protein families: signaling and cellular processes > Ion channels
* Ion channels > Chloride channels > Chloride channel, calcium-activated (CaCC)

Genes in model organisms
* Homo sapiens (human): ANO9
* Mus musculus (house mouse): Ano9
* Rattus norvegicus (rat): Ano9
* Danio rerio (zebrafish): ano9b, 562630

Cross-references
* GO: 0005229 0017128
* TC: 1.A.17.1.5

References
* Pedemonte N and Galietta LJ. Structure and function of TMEM16 proteins (anoctamins). Physiol Rev 94:419-59 (2014) doi:10.1152/physrev.00039.2011
